Pathway: alpha-glycerophosphate cycle
Organism: Drosophila americana (Fruit fly)

Class: Phospholipid metabolism

Member: Glycerol-3-phosphate dehydrogenase [NAD(+)], cytoplasmic, gene Gpdh1, UniProt Q27556, EC 1.1.1.8
  sn-glycerol 3-phosphate + NAD(+) = dihydroxyacetone phosphate + NADH + H(+) [RHEA:11092]
  Location: Cytoplasm
